SBML model, repository ICB-DCM/solverstudy: neves1

Organism: Rattus norvegicus

Compartments: cyto (size 1) GO:0005737; cyto_mem (size 0.2) GO:0005886; extra (size 0.111111) GO:0005576

Species
- AC_PKA_cyto_mem [cyto_mem]: initial 0; InterPro IPR001054; UniProt P26769 Adcy2; UniProt A1L1M0
- AC_active_cyto_mem [cyto_mem]: initial 0; InterPro IPR001054; UniProt P26769 Adcy2
- AC_cyto_mem [cyto_mem]: initial 300; InterPro IPR001054; UniProt P26769 Adcy2
- AMP_cyto [cyto]: initial 3.01e+06; KEGG C00020; CHEBI:16027
- ATP_cyto [cyto]: initial 3.01e+06; KEGG C00002; CHEBI:15422
- BAR_G_cyto_mem [cyto_mem]: initial 0; UniProt P18090 Adrb1
- BAR_cyto_mem [cyto_mem]: initial 94; UniProt P18090 Adrb1
- B_Raf_active_cyto [cyto]: initial 0; UniProt Q99MC6
- B_Raf_cyto [cyto]: initial 120.4; UniProt Q99MC6
- GRK_bg_cyto [cyto]: initial 0
- GRK_cyto [cyto]: initial 0.602
- G_GDP_cyto [cyto]: initial 0; KEGG C00035; InterPro IPR001019; CHEBI:17552
- G_a_s_cyto [cyto]: initial 0; UniProt Q8CGK7 Gnal
- G_protein_cyto [cyto]: initial 2167.2; GO:0005834
- MAPK_active_cyto [cyto]: initial 0; UniProt P63086 Mapk1
- MAPK_cyto [cyto]: initial 216.72; UniProt P63086 Mapk1
- MEK_active_cyto [cyto]: initial 0; UniProt Q01986 Map2k1
- MEK_cyto [cyto]: initial 108.36; UniProt Q01986 Map2k1
- PDE4_P_cyto [cyto]: initial 0; InterPro IPR003607; UniProt P54748 Pde4a
- PDE4_cyto [cyto]: initial 240.8; InterPro IPR003607; UniProt P54748 Pde4a
- PDE_high_km_cyto [cyto]: initial 301
- PKA_cyto [cyto]: initial 0; UniProt A1L1M0
- PP2A_cyto [cyto]: initial 60.2; UniProt Q64623 Dusp1
- PP_PDE_cyto [cyto]: initial 120.4; InterPro IPR003607; UniProt P54748 Pde4a
- PTP_PKA_cyto [cyto]: initial 0; UniProt A1L1M0; UniProt P49445 Ptpn7
- PTP_PP_cyto [cyto]: initial 60.2; UniProt P49445 Ptpn7
- PTP_cyto [cyto]: initial 120.4; UniProt P49445 Ptpn7
- R2C2_cyto [cyto]: initial 120.4; GO:0005952
- bg_cyto [cyto]: initial 0
- c2_R2C2_cyto [cyto]: initial 0; GO:0005952
- c3_R2C2_cyto [cyto]: initial 0; GO:0005952
- cAMP_cyto [cyto]: initial 0; KEGG C00575; CHEBI:17489
- c_R2C2_cyto [cyto]: initial 0; GO:0005952
- iso_BAR_G_cyto_mem [cyto_mem]: initial 0; GO:0005834; UniProt P18090 Adrb1
- iso_BAR_cyto_mem [cyto_mem]: initial 0; UniProt P18090 Adrb1
- iso_BAR_p_cyto_mem [cyto_mem]: initial 0; UniProt P18090 Adrb1
- iso_extra [extra]: initial 6020

Reactions
1. A1: cAMP_cyto [cyto] + c2_R2C2_cyto [cyto] <=> c3_R2C2_cyto [cyto]
   rate = (Kf * 0.00166113 * c2_R2C2_cyto * 0.00166113 * cAMP_cyto + -Kr * 0.00166113 * c3_R2C2_cyto) * cyto * 1 * 1 / KMOLE
   with Kr = 0.0167 s 1, Kf = 8.35 uM 1 s 1
   GO:0034199, GO:0030552
2. A2: cAMP_cyto [cyto] + c3_R2C2_cyto [cyto] <=> PKA_cyto [cyto]
   rate = (Kf * 0.00166113 * c3_R2C2_cyto * 0.00166113 * cAMP_cyto + -Kr * 0.00166113 * PKA_cyto) * cyto * 1 * 1 / KMOLE
   with Kr = 0.0167 s 1, Kf = 8.35 uM 1 s 1
   GO:0030552, GO:0034199
3. AC_activation: AC_cyto_mem [cyto_mem] + G_a_s_cyto [cyto] <=> AC_active_cyto_mem [cyto_mem]
   rate = (Kf_AC_activation * 0.00166113 * G_a_s_cyto * AC_cyto_mem + -Kr_AC_activation * AC_active_cyto_mem) * cyto_mem
   with Kr_AC_activation = 1 s 1, Kf_AC_activation = 500 uM 1 s 1, I = 0 pA um 2
   GO:0007190
4. AC_active: ATP_cyto [cyto] <=> cAMP_cyto [cyto]
   modifier: AC_active_cyto_mem [cyto_mem] (raises the rate)
   rate = Vmax_AC_active_AC_active * 0.00166113 * ATP_cyto * 1 / (Km_AC_active + 0.00166113 * ATP_cyto) * cyto_mem
   with Km_AC_active = 32 uM, I = 0 pA um 2
   GO:0006171, EC 4.6.1.1
5. AC_basal: ATP_cyto [cyto] <=> cAMP_cyto [cyto]
   modifier: AC_cyto_mem [cyto_mem] (raises the rate)
   rate = Vmax_AC_basal_AC_basal * 0.00166113 * ATP_cyto * 1 / (Km_AC_basal + 0.00166113 * ATP_cyto) * cyto_mem
   with Km_AC_basal = 1030 uM, I = 0 pA um 2
   GO:0007190
6. B1: cAMP_cyto [cyto] + R2C2_cyto [cyto] <=> c_R2C2_cyto [cyto]
   rate = (Kf * 0.00166113 * R2C2_cyto * 0.00166113 * cAMP_cyto + -Kr * 0.00166113 * c_R2C2_cyto) * cyto * 1 * 1 / KMOLE
   with Kr = 0.00028 s 1, Kf = 0.0059 uM 1 s 1
   GO:0030552, GO:0034199
7. B2: cAMP_cyto [cyto] + c_R2C2_cyto [cyto] <=> c2_R2C2_cyto [cyto]
   rate = (Kf * 0.00166113 * c_R2C2_cyto * 0.00166113 * cAMP_cyto + -Kr * 0.00166113 * c2_R2C2_cyto) * cyto * 1 * 1 / KMOLE
   with Kr = 0.00028 s 1, Kf = 0.0059 uM 1 s 1
   GO:0030552, GO:0034199
8. GRK: iso_BAR_cyto_mem [cyto_mem] <=> iso_BAR_p_cyto_mem [cyto_mem]
   modifier: GRK_cyto [cyto] (raises the rate)
   rate = Vmax_grk_GRK * iso_BAR_cyto_mem * 1 / (Km_grk + iso_BAR_cyto_mem) * cyto_mem
   with Km_grk = 15 molecules um 2, I = 0 pA um 2
   GO:0004703
9. GRK_bg: iso_BAR_cyto_mem [cyto_mem] <=> iso_BAR_p_cyto_mem [cyto_mem]
   modifier: GRK_bg_cyto [cyto] (raises the rate)
   rate = Vmax_GRK_bg_GRK_bg * iso_BAR_cyto_mem * 1 / (Km_GRK_bg + iso_BAR_cyto_mem) * cyto_mem
   with Km_GRK_bg = 4 molecules um 2, I = 0 pA um 2
   GO:0004703
10. GTPase: G_a_s_cyto [cyto] <=> G_GDP_cyto [cyto]
   rate = (Kf_GTPase * 0.00166113 * G_a_s_cyto + -Kr_GTPase * 0.00166113 * G_GDP_cyto) * cyto * 1 * 1 / KMOLE
   with Kr_GTPase = 0 s 1, Kf_GTPase = 0.06667 s 1
   GO:0003924
11. G_binds_BAR: G_protein_cyto [cyto] + BAR_cyto_mem [cyto_mem] <=> BAR_G_cyto_mem [cyto_mem]
   rate = (Kf_G_binds_BAR * BAR_cyto_mem * 0.00166113 * G_protein_cyto + -Kr_G_binds_BAR * BAR_G_cyto_mem) * cyto_mem
   with Kr_G_binds_BAR = 0.1 s 1, Kf_G_binds_BAR = 0.3 uM 1 s 1, I = 0 pA um 2
   GO:0032795
12. G_binds_iso_BAR: G_protein_cyto [cyto] + iso_BAR_cyto_mem [cyto_mem] <=> iso_BAR_G_cyto_mem [cyto_mem]
   rate = (Kf_G_binds_iso_BAR * iso_BAR_cyto_mem * 0.00166113 * G_protein_cyto + -Kr_G_binds_iso_BAR * iso_BAR_G_cyto_mem) * cyto_mem
   with Kr_G_binds_iso_BAR = 0.1 s 1, Kf_G_binds_iso_BAR = 10 uM 1 s 1, I = 0 pA um 2
   GO:0032795
13. MEK_activates_MAPK: MAPK_cyto [cyto] <=> MAPK_active_cyto [cyto]
   modifier: MEK_active_cyto [cyto] (raises the rate)
   rate = Vmax_MEK_activates_MAPK * 0.00166113 * MAPK_cyto * 1 / (Km + 0.00166113 * MAPK_cyto) * cyto * 1 * 1 / KMOLE
   with Km = 0.046296 uM
   GO:0004709, EC 2.7.12.2
14. PDE4: cAMP_cyto [cyto] <=> AMP_cyto [cyto]
   modifier: PDE4_cyto [cyto] (raises the rate)
   rate = Vmax_PDE4_PDE4 * 0.00166113 * cAMP_cyto * 1 / (Km_PDE4 + 0.00166113 * cAMP_cyto) * cyto * 1 * 1 / KMOLE
   with Km_PDE4 = 1.3 uM
   GO:0004115, EC 3.1.4.17
15. PKA_P_PDE: PDE4_cyto [cyto] <=> PDE4_P_cyto [cyto]
   modifier: PKA_cyto [cyto] (raises the rate)
   rate = Vmax_PKA_P_PDE * 0.00166113 * PDE4_cyto * 1 / (Km + 0.00166113 * PDE4_cyto) * cyto * 1 * 1 / KMOLE
   with Km = 0.5 uM
   GO:0004674, EC 2.7.11.11
16. PKA_P_PTP: PTP_cyto [cyto] <=> PTP_PKA_cyto [cyto]
   modifier: PKA_cyto [cyto] (raises the rate)
   rate = Vmax_PKA_P_PTP * 0.00166113 * PTP_cyto * 1 / (Km + 0.00166113 * PTP_cyto) * cyto * 1 * 1 / KMOLE
   with Km = 0.1 uM
   GO:0004674, EC 2.7.11.11
17. PKA_activates_Raf: B_Raf_cyto [cyto] <=> B_Raf_active_cyto [cyto]
   modifier: PKA_cyto [cyto] (raises the rate)
   rate = Vmax_PKA_activates_Raf * 0.00166113 * B_Raf_cyto * 1 / (Km + 0.00166113 * B_Raf_cyto) * cyto * 1 * 1 / KMOLE
   with Km = 0.5 uM
   GO:0004674, EC 2.7.11.11
18. PPase_MAPK: MAPK_active_cyto [cyto] <=> MAPK_cyto [cyto]
   modifier: PP2A_cyto [cyto] (raises the rate)
   rate = Vmax_PPase_MAPK * 0.00166113 * MAPK_active_cyto * 1 / (Km + 0.00166113 * MAPK_active_cyto) * cyto * 1 * 1 / KMOLE
   with Km = 0.77 uM
   GO:0000188, EC 3.1.3.16
19. PPase_Raf: B_Raf_active_cyto [cyto] <=> B_Raf_cyto [cyto]
   modifier: PP2A_cyto [cyto] (raises the rate)
   rate = Vmax_PPase_Raf * 0.00166113 * B_Raf_active_cyto * 1 / (Km + 0.00166113 * B_Raf_active_cyto) * cyto * 1 * 1 / KMOLE
   with Km = 15.7 uM
   GO:0004721, EC 3.1.3.16
20. PPase_mek: MEK_active_cyto [cyto] <=> MEK_cyto [cyto]
   modifier: PP2A_cyto [cyto] (raises the rate)
   rate = Vmax_PPase_mek * 0.00166113 * MEK_active_cyto * 1 / (Km + 0.00166113 * MEK_active_cyto) * cyto * 1 * 1 / KMOLE
   with Km = 15.7 uM
   GO:0000188, EC 3.1.3.16
21. PTP: MAPK_active_cyto [cyto] <=> MAPK_cyto [cyto]
   modifier: PTP_cyto [cyto] (raises the rate)
   rate = Vmax_PTP * 0.00166113 * MAPK_active_cyto * 1 / (Km + 0.00166113 * MAPK_active_cyto) * cyto * 1 * 1 / KMOLE
   with Km = 0.46 uM
   GO:0004725, EC 3.1.3.48
22. PTP_PKA: MAPK_active_cyto [cyto] <=> MAPK_cyto [cyto]
   modifier: PTP_PKA_cyto [cyto] (raises the rate)
   rate = Vmax_PTP_PKA * 0.00166113 * MAPK_active_cyto * 1 / (Km + 0.00166113 * MAPK_active_cyto) * cyto * 1 * 1 / KMOLE
   with Km = 9 uM
   GO:0004725, EC 3.1.3.48
23. Raf_activates_MEK: MEK_cyto [cyto] <=> MEK_active_cyto [cyto]
   modifier: B_Raf_active_cyto [cyto] (raises the rate)
   rate = Vmax_Raf_activates_MEK * 0.00166113 * MEK_cyto * 1 / (Km + 0.00166113 * MEK_cyto) * cyto * 1 * 1 / KMOLE
   with Km = 0.15909 uM
   GO:0004674, EC 2.7.11.1
24. activate_Gs: iso_BAR_G_cyto_mem [cyto_mem] <=> G_a_s_cyto [cyto] + bg_cyto [cyto] + iso_BAR_cyto_mem [cyto_mem]
   rate = (Kf_activate_Gs * iso_BAR_G_cyto_mem - Kr_activate_Gs * iso_BAR_cyto_mem * 0.00166113 * bg_cyto * 0.00166113 * G_a_s_cyto) * cyto_mem
   with Kr_activate_Gs = 0, Kf_activate_Gs = 0.025 s 1, I = 0 pA um 2
   GO:0004930
25. bg_binds_GRK: bg_cyto [cyto] + GRK_cyto [cyto] <=> GRK_bg_cyto [cyto]
   rate = (Kf_bg_binds_GRK * 0.00166113 * GRK_cyto * 0.00166113 * bg_cyto + -Kr_bg_binds_GRK * 0.00166113 * GRK_bg_cyto) * cyto * 1 * 1 / KMOLE
   with Kr_bg_binds_GRK = 0.25 s 1, Kf_bg_binds_GRK = 1 uM 1 s 1
   GO:0005515
26. highKM_PDE: cAMP_cyto [cyto] <=> AMP_cyto [cyto]
   modifier: PDE_high_km_cyto [cyto] (raises the rate)
   rate = Vmax_highKM_PDE * 0.00166113 * cAMP_cyto * 1 / (Km + 0.00166113 * cAMP_cyto) * cyto * 1 * 1 / KMOLE
   with Km = 15 uM
   GO:0004115, EC 3.1.4.17
27. iso_binds_BAR: iso_extra [extra] + BAR_cyto_mem [cyto_mem] <=> iso_BAR_cyto_mem [cyto_mem]
   rate = (Kf * BAR_cyto_mem * 0.00166113 * iso_extra + -Kr * iso_BAR_cyto_mem) * cyto_mem
   with Kr = 0.2 s 1, Kf = 1 uM 1 s 1, I = 0 pA um 2
   GO:0031697
28. iso_binds_BAR_g: BAR_G_cyto_mem [cyto_mem] + iso_extra [extra] <=> iso_BAR_G_cyto_mem [cyto_mem]
   rate = (Kf * 0.00166113 * iso_extra * BAR_G_cyto_mem + -Kr * iso_BAR_G_cyto_mem) * cyto_mem
   with Kr = 0.062 s 1, Kf = 1 uM 1 s 1, I = 0 pA um 2
   GO:0031697
29. pde4_p: cAMP_cyto [cyto] <=> AMP_cyto [cyto]
   modifier: PDE4_P_cyto [cyto] (raises the rate)
   rate = Vmax_pde4_p_pde4_p * 0.00166113 * cAMP_cyto * 1 / (Km_pde4_p + 0.00166113 * cAMP_cyto) * cyto * 1 * 1 / KMOLE
   with Km_pde4_p = 1.3 uM
   GO:0004115, EC 3.1.4.17
30. pp2a_4: PDE4_P_cyto [cyto] <=> PDE4_cyto [cyto]
   modifier: PP_PDE_cyto [cyto] (raises the rate)
   rate = Vmax_pp2a_4_pp2a_4 * 0.00166113 * PDE4_P_cyto * 1 / (Km_pp2a_4 + 0.00166113 * PDE4_P_cyto) * cyto * 1 * 1 / KMOLE
   with Km_pp2a_4 = 8 uM
   GO:0006470
31. pp_ptp: PTP_PKA_cyto [cyto] <=> PTP_cyto [cyto]
   modifier: PTP_PP_cyto [cyto] (raises the rate)
   rate = Vmax_pp_ptp * 0.00166113 * PTP_PKA_cyto * 1 / (Km + 0.00166113 * PTP_PKA_cyto) * cyto * 1 * 1 / KMOLE
   with Km = 6 uM
32. trimer: G_GDP_cyto [cyto] + bg_cyto [cyto] <=> G_protein_cyto [cyto]
   rate = (Kf_trimer * 0.00166113 * bg_cyto * 0.00166113 * G_GDP_cyto + -Kr_trimer * 0.00166113 * G_protein_cyto) * cyto * 1 * 1 / KMOLE
   with Kr_trimer = 0 s 1, Kf_trimer = 6 uM 1 s 1
   GO:0031684

Rules and equations
- Vmax_PPase_mek = kcat_PPase_mek * 0.00166113 * PP2A_cyto
- Vmax_GRK_bg_GRK_bg = 1.34 * 0.00166113 * GRK_bg_cyto
- Vmax_pp_ptp = kcat_pp_ptp_pp_ptp * 0.00166113 * PTP_PP_cyto
- Vmax_pp2a_4_pp2a_4 = 5 * 0.00166113 * PP_PDE_cyto
- Vmax_PPase_MAPK = kcat_PPase_MAPK * 0.00166113 * PP2A_cyto
- Vmax_PTP = kcat_PTP * 0.00166113 * PTP_cyto
- Vmax_PTP_PKA = kcat_PTP_PKA * 0.00166113 * PTP_PKA_cyto
- Vmax_Raf_activates_MEK = 0.105 * 0.00166113 * B_Raf_active_cyto
- Vmax_PKA_P_PDE = 10 * 0.00166113 * PKA_cyto
- Vmax_grk_GRK = 0.104 * 0.00166113 * GRK_cyto
- Vmax_AC_basal_AC_basal = 0.2 * AC_cyto_mem
- Vmax_PKA_P_PTP = kcat_PKA_P_PTP * 0.00166113 * PKA_cyto
- Vmax_highKM_PDE = 8 * 0.00166113 * PDE_high_km_cyto
- Vmax_AC_active_AC_active = 8.5 * AC_active_cyto_mem
- Vmax_PKA_activates_Raf = kcat_PKA_activates_Raf * 0.00166113 * PKA_cyto
- Vmax_MEK_activates_MAPK = 0.15 * 0.00166113 * MEK_active_cyto
- Vmax_PDE4_PDE4 = 8 * 0.00166113 * PDE4_cyto
- Vmax_PPase_Raf = kcat_PPase_Raf * 0.00166113 * PP2A_cyto
- Vmax_pde4_p_pde4_p = 20 * 0.00166113 * PDE4_P_cyto

Parameters
KMOLE = 0.00166113 uM um3 molecules 1; kcat_PKA_P_PTP = 0.2 s 1; kcat_PKA_activates_Raf = 10 s 1; kcat_PPase_MAPK = 0.636 s 1; kcat_PPase_Raf = 5 s 1; kcat_PPase_mek = 5 s 1; kcat_PTP = 1.06 s 1; kcat_PTP_PKA = 0.1 s 1; kcat_pp_ptp_pp_ptp = 5 s 1